Pathway figure: The canonical Wnt signaling pathway
Paper: Genetic susceptibility to advanced retinopathy of prematurity (ROP). Barkur S Shastry. J Biomed Sci. 2010;17(1):69-69. PMC2933676, F3
Possible Homo sapiens genes, matched automatically to the figure's text: NDP, LRP5, AR, CTNNB1, TEF

Caption: A schematic representation of the canonical Wnt signaling pathway. Norrin and Wnt act as ligands to bind FZD4 that interact with LRP5. In the absence of Wnt signaling, beta-catenin is phosphorylated and subjected to proteosomal degradation. In the presence of Wnt signaling, beta-catenin accumulates in the cytoplasm and enters the nucleus. Its subsequent interactions with a member of Tcf/Lef family activate the transcription of Wnt target genes. It was also shown that TSPAN12 is a component of the norrin-LRP5-FZD4 signaling complex and enhances the levels of norrin-beta-catenin signaling but not Wnt-beta-catenin signaling. Because of mutations in NDP, FZD4, LRP5 and TSPAN12 genes, abnormal signaling may occur which may result in defective Wnt target genes activation that may give rise to FEVR and ROP pathology. AD = autosomal dominant; AR = autosomal recessive; XL = X-linked recessive; FEVR = familial exudative vitreoretinopathy; ROP = retinopathy of prematurity; NDP = Norrie disease pseudoglioma.
